iYS1720: Nitrogen Metabolism
Organism: Salmonella pan-reactome
9 reactions and 14 genes.

- H+ + Nicotinamide adenine dinucleotide - reduced + 2 Nitric oxide => H2O + Nitrous oxide + Nicotinamide adenine dinucleotide in the cytosol. NADH:flavorubredoxin oxidoreductase (EC 1.7.1.14), encoded by None and YgbD. Rhea 29610, 29609; KEGG R02492; MetaNetX MNXR101954.
- Nitrate [periplasm] + Ubiquinol-8 [cytosol] => H2O [periplasm] + Nitrite [periplasm] + Ubiquinone-8 [cytosol]. Nitrate reductase (Ubiquinol-8), encoded by NapB and NapA and NapC and NapG and NapH. Rhea 29126, 29125; MetaNetX MNXR101987.
- 2 H+ [periplasm] + Nitrite [periplasm] + 3 Ubiquinol-8 [cytosol] => 2 H2O [periplasm] + Ammonium [periplasm] + 3 Ubiquinone-8 [cytosol]. Nitrite Reductase (Ubiquinole-8, periplasm), encoded by NrfA and None and NrfC and NrfD. Rhea 29157, 29155; MetaNetX MNXR102064.
- 2 H+ [periplasm] + 3 Menaquinol 8 [cytosol] + Nitrite [periplasm] => 2 H2O [periplasm] + 3 Menaquinone 8 [cytosol] + Ammonium [periplasm]. Nitrite Reductase (Menaquinole-8, periplasm), encoded by NrfA and None and NrfC and NrfD. Rhea 29164, 29166; MetaNetX MNXR102065.
- Menaquinol 8 [cytosol] + Nitrate [periplasm] => H2O [periplasm] + Menaquinone 8 [cytosol] + Nitrite [periplasm]. Nitrate reductase (Menaquinol-8) (periplasm) (EC 1.7.99.4), encoded by NapC and NapB and NapA and NapD. MetaNetX MNXR101989.
- Nicotinamide adenine dinucleotide - reduced + 2 Nitric oxide + 2 O2 => H+ + Nicotinamide adenine dinucleotide + 2 Nitrate in the cytosol. Nitric oxide dioxygenase (EC 1.14.12.17), encoded by HmpA. Rhea 19472, 19469; KEGG R05724; MetaNetX MNXR101996.
- Nicotinamide adenine dinucleotide phosphate - reduced + 2 Nitric oxide + 2 O2 => H+ + Nicotinamide adenine dinucleotide phosphate + 2 Nitrate in the cytosol. Nitric oxide dioxygenase (EC 1.14.12.17), encoded by HmpA. Rhea 19465, 19467; KEGG R05725; MetaNetX MNXR101997.
- H2O + 2 H+ + (-)-Ureidoglycolate => CO2 + Glyoxylate + 2 Ammonium in the cytosol. Ureidoglycolate hydrolase (EC 3.5.3.19, 3.5.1.116), encoded by AllA. Rhea 19811, 19810; KEGG R00469; MetaNetX MNXR105091.
- Allantoin + H2O => Allantoate + H+ in the cytosol. Allantoinase (EC 3.5.2.5), encoded by AllB. Rhea 30822, 30821; MetaNetX MNXR95769.

Genes: None, YgbD, NapB, NapA, NapC, NapG, NapH, NapD, HmpA, NrfA, NrfC, NrfD, AllA, AllB